ZNF721 (Homo sapiens): relations recorded in Comparative Toxicogenomics Database
Gene-to-gene relations here were derived automatically, often by joining two papers through a shared chemical. They need not mean that one gene acts on the other.

ZNF721 has its expression controlled by INS [PMID 28628672].
ZNF721 has its state changed by AQP7 [PMID 11972053, 32406909]; AQP9 [PMID 11972053, 19341753, 32406909]; AS3MT [PMID 28537708, 32406909]; CTSL [PMID 23968587, 32406909]; GSTO1 [PMID 16930657, 32406909]; PNP [PMID 12928150, 19248796, 32406909]; SLCO1B1 [PMID 16479312, 32406909].
ZNF721 is affected by 2-palmitoylglycerol [PMID 37199045]; 3-isobutyl-1-methyl-7H-xanthine [PMID 28628672]; Arsenic [PMID 25304211]; CGP 52608 [PMID 28238834]; FR900359 [PMID 37730182]; Gold [PMID 25523186]; acrolein [PMID 32699268]; alpha-pinene [PMID 32699268]; arsenite(3-) [PMID 32406909]; atrazine [PMID 22378314]; benzo[a]pyrene [PMID 27901495]; bisphenol A [PMID 28628672]; cadmium atom [PMID 35301059]; cisplatin [PMID 27392435]; clorgyline [PMID 19691856]; copper(II) oxide [PMID 22077320]; cyclosporin A [PMID 25562108]; dexamethasone [PMID 28628672]; formaldehyde [PMID 23649840]; indometacin [PMID 28628672]; lead diacetate [PMID 22839698]; ozone [PMID 32699268]; p-chloromercuribenzoic acid [PMID 27188386]; sodium arsenite [PMID 28589171]; sunitinib [PMID 31533062].
ZNF721 is affected by temozolomide [PMID 31758290]; testosterone [PMID 33359661]; urethane [PMID 28818685]; valproic acid [PMID 25979313, 28001369]; volatile organic compound [PMID 32699268]; zinc protoporphyrin [PMID 22839698].
ZNF721 is in a complex with G3BP1; RORA.